PathWhiz transport with no transporter recorded (Rattus norvegicus)

PE(20:3(8Z,11Z,14Z)/22:5(4Z,7Z,10Z,13Z,16Z)): Endoplasmic Reticulum Membrane <=> Mitochondrial Inner Membrane
PS(20:3(8Z,11Z,14Z)/22:5(7Z,10Z,13Z,16Z,19Z)): Endoplasmic Reticulum Membrane => Mitochondrial Inner Membrane
PE(20:3(8Z,11Z,14Z)/22:5(7Z,10Z,13Z,16Z,19Z)): Endoplasmic Reticulum Membrane <=> Mitochondrial Inner Membrane
PS(20:3(8Z,11Z,14Z)/22:6(4Z,7Z,10Z,13Z,16Z,19Z)): Endoplasmic Reticulum Membrane => Mitochondrial Inner Membrane
PE(20:3(8Z,11Z,14Z)/22:6(4Z,7Z,10Z,13Z,16Z,19Z)): Endoplasmic Reticulum Membrane <=> Mitochondrial Inner Membrane
PS(20:3(8Z,11Z,14Z)/24:0): Endoplasmic Reticulum Membrane => Mitochondrial Inner Membrane
PE(20:3(8Z,11Z,14Z)/24:0): Endoplasmic Reticulum Membrane <=> Mitochondrial Inner Membrane
PS(20:3(8Z,11Z,14Z)/24:1(15Z)): Endoplasmic Reticulum Membrane => Mitochondrial Inner Membrane
PE(20:3(8Z,11Z,14Z)/24:1(15Z)): Endoplasmic Reticulum Membrane <=> Mitochondrial Inner Membrane
PS(20:4(5Z,8Z,11Z,14Z)/20:4(5Z,8Z,11Z,14Z)): Endoplasmic Reticulum Membrane => Mitochondrial Inner Membrane
PE(20:4(5Z,8Z,11Z,14Z)/20:4(5Z,8Z,11Z,14Z)): Endoplasmic Reticulum Membrane <=> Mitochondrial Inner Membrane
PS(20:4(5Z,8Z,11Z,14Z)/20:4(8Z,11Z,14Z,17Z)): Endoplasmic Reticulum Membrane => Mitochondrial Inner Membrane
PE(20:4(5Z,8Z,11Z,14Z)/20:4(8Z,11Z,14Z,17Z)): Endoplasmic Reticulum Membrane <=> Mitochondrial Inner Membrane
PS(20:4(5Z,8Z,11Z,14Z)/20:5(5Z,8Z,11Z,14Z,17Z)): Endoplasmic Reticulum Membrane => Mitochondrial Inner Membrane
PE(20:4(5Z,8Z,11Z,14Z)/20:5(5Z,8Z,11Z,14Z,17Z)): Endoplasmic Reticulum Membrane <=> Mitochondrial Inner Membrane
PS(20:4(5Z,8Z,11Z,14Z)/22:0): Endoplasmic Reticulum Membrane => Mitochondrial Inner Membrane
PE(20:4(5Z,8Z,11Z,14Z)/22:0): Endoplasmic Reticulum Membrane <=> Mitochondrial Inner Membrane
PS(20:4(5Z,8Z,11Z,14Z)/22:1(13Z)): Endoplasmic Reticulum Membrane => Mitochondrial Inner Membrane
PE(20:4(5Z,8Z,11Z,14Z)/22:1(13Z)): Endoplasmic Reticulum Membrane <=> Mitochondrial Inner Membrane
PS(20:4(5Z,8Z,11Z,14Z)/22:2(13Z,16Z)): Endoplasmic Reticulum Membrane => Mitochondrial Inner Membrane
PE(20:4(5Z,8Z,11Z,14Z)/22:2(13Z,16Z)): Endoplasmic Reticulum Membrane <=> Mitochondrial Inner Membrane
PS(20:4(5Z,8Z,11Z,14Z)/22:4(7Z,10Z,13Z,16Z)): Endoplasmic Reticulum Membrane => Mitochondrial Inner Membrane
PE(20:4(5Z,8Z,11Z,14Z)/22:4(7Z,10Z,13Z,16Z)): Endoplasmic Reticulum Membrane <=> Mitochondrial Inner Membrane
PS(20:4(5Z,8Z,11Z,14Z)/22:5(4Z,7Z,10Z,13Z,16Z)): Endoplasmic Reticulum Membrane => Mitochondrial Inner Membrane
PE(20:4(5Z,8Z,11Z,14Z)/22:5(4Z,7Z,10Z,13Z,16Z)): Endoplasmic Reticulum Membrane <=> Mitochondrial Inner Membrane
PS(20:4(5Z,8Z,11Z,14Z)/22:5(7Z,10Z,13Z,16Z,19Z)): Endoplasmic Reticulum Membrane => Mitochondrial Inner Membrane
PE(20:4(5Z,8Z,11Z,14Z)/22:5(7Z,10Z,13Z,16Z,19Z)): Endoplasmic Reticulum Membrane <=> Mitochondrial Inner Membrane
PS(20:4(5Z,8Z,11Z,14Z)/22:6(4Z,7Z,10Z,13Z,16Z,19Z)): Endoplasmic Reticulum Membrane => Mitochondrial Inner Membrane
PE(20:4(5Z,8Z,11Z,14Z)/22:6(4Z,7Z,10Z,13Z,16Z,19Z)): Endoplasmic Reticulum Membrane <=> Mitochondrial Inner Membrane
PS(20:4(5Z,8Z,11Z,14Z)/24:0): Endoplasmic Reticulum Membrane => Mitochondrial Inner Membrane
PE(20:4(5Z,8Z,11Z,14Z)/24:0): Endoplasmic Reticulum Membrane <=> Mitochondrial Inner Membrane
PS(20:4(5Z,8Z,11Z,14Z)/24:1(15Z)): Endoplasmic Reticulum Membrane => Mitochondrial Inner Membrane
PE(20:4(5Z,8Z,11Z,14Z)/24:1(15Z)): Endoplasmic Reticulum Membrane <=> Mitochondrial Inner Membrane
PS(20:4(8Z,11Z,14Z,17Z)/20:4(8Z,11Z,14Z,17Z)): Endoplasmic Reticulum Membrane => Mitochondrial Inner Membrane
PE(20:4(8Z,11Z,14Z,17Z)/20:4(8Z,11Z,14Z,17Z)): Endoplasmic Reticulum Membrane <=> Mitochondrial Inner Membrane
PS(20:4(8Z,11Z,14Z,17Z)/20:5(5Z,8Z,11Z,14Z,17Z)): Endoplasmic Reticulum Membrane => Mitochondrial Inner Membrane
PE(20:4(8Z,11Z,14Z,17Z)/20:5(5Z,8Z,11Z,14Z,17Z)): Endoplasmic Reticulum Membrane <=> Mitochondrial Inner Membrane
PS(20:4(8Z,11Z,14Z,17Z)/22:0): Endoplasmic Reticulum Membrane => Mitochondrial Inner Membrane
PE(20:4(8Z,11Z,14Z,17Z)/22:0): Endoplasmic Reticulum Membrane <=> Mitochondrial Inner Membrane
PS(20:4(8Z,11Z,14Z,17Z)/22:1(13Z)): Endoplasmic Reticulum Membrane => Mitochondrial Inner Membrane
PE(20:4(8Z,11Z,14Z,17Z)/22:1(13Z)): Endoplasmic Reticulum Membrane <=> Mitochondrial Inner Membrane
PS(20:4(8Z,11Z,14Z,17Z)/22:2(13Z,16Z)): Endoplasmic Reticulum Membrane => Mitochondrial Inner Membrane
PE(20:4(8Z,11Z,14Z,17Z)/22:2(13Z,16Z)): Endoplasmic Reticulum Membrane <=> Mitochondrial Inner Membrane
PS(20:4(8Z,11Z,14Z,17Z)/22:4(7Z,10Z,13Z,16Z)): Endoplasmic Reticulum Membrane => Mitochondrial Inner Membrane
PE(20:4(8Z,11Z,14Z,17Z)/22:4(7Z,10Z,13Z,16Z)): Endoplasmic Reticulum Membrane <=> Mitochondrial Inner Membrane
PS(20:4(8Z,11Z,14Z,17Z)/22:5(4Z,7Z,10Z,13Z,16Z)): Endoplasmic Reticulum Membrane => Mitochondrial Inner Membrane
PE(20:4(8Z,11Z,14Z,17Z)/22:5(4Z,7Z,10Z,13Z,16Z)): Endoplasmic Reticulum Membrane <=> Mitochondrial Inner Membrane
PS(20:4(8Z,11Z,14Z,17Z)/22:5(7Z,10Z,13Z,16Z,19Z)): Endoplasmic Reticulum Membrane => Mitochondrial Inner Membrane
PE(20:4(8Z,11Z,14Z,17Z)/22:5(7Z,10Z,13Z,16Z,19Z)): Endoplasmic Reticulum Membrane <=> Mitochondrial Inner Membrane
PS(20:4(8Z,11Z,14Z,17Z)/22:6(4Z,7Z,10Z,13Z,16Z,19Z)): Endoplasmic Reticulum Membrane => Mitochondrial Inner Membrane
PE(20:4(8Z,11Z,14Z,17Z)/22:6(4Z,7Z,10Z,13Z,16Z,19Z)): Endoplasmic Reticulum Membrane <=> Mitochondrial Inner Membrane
PS(20:4(8Z,11Z,14Z,17Z)/24:0): Endoplasmic Reticulum Membrane => Mitochondrial Inner Membrane
PE(20:4(8Z,11Z,14Z,17Z)/24:0): Endoplasmic Reticulum Membrane <=> Mitochondrial Inner Membrane
PS(20:4(8Z,11Z,14Z,17Z)/24:1(15Z)): Endoplasmic Reticulum Membrane => Mitochondrial Inner Membrane
PE(20:4(8Z,11Z,14Z,17Z)/24:1(15Z)): Endoplasmic Reticulum Membrane <=> Mitochondrial Inner Membrane
PS(20:5(5Z,8Z,11Z,14Z,17Z)/20:5(5Z,8Z,11Z,14Z,17Z)): Endoplasmic Reticulum Membrane => Mitochondrial Inner Membrane
PE(20:5(5Z,8Z,11Z,14Z,17Z)/20:5(5Z,8Z,11Z,14Z,17Z)): Endoplasmic Reticulum Membrane <=> Mitochondrial Inner Membrane
PS(20:5(5Z,8Z,11Z,14Z,17Z)/22:0): Endoplasmic Reticulum Membrane => Mitochondrial Inner Membrane
PE(20:5(5Z,8Z,11Z,14Z,17Z)/22:0): Endoplasmic Reticulum Membrane <=> Mitochondrial Inner Membrane
PS(20:5(5Z,8Z,11Z,14Z,17Z)/22:1(13Z)): Endoplasmic Reticulum Membrane => Mitochondrial Inner Membrane
PE(20:5(5Z,8Z,11Z,14Z,17Z)/22:1(13Z)): Endoplasmic Reticulum Membrane <=> Mitochondrial Inner Membrane
PS(20:5(5Z,8Z,11Z,14Z,17Z)/22:2(13Z,16Z)): Endoplasmic Reticulum Membrane => Mitochondrial Inner Membrane
PE(20:5(5Z,8Z,11Z,14Z,17Z)/22:2(13Z,16Z)): Endoplasmic Reticulum Membrane <=> Mitochondrial Inner Membrane
PS(20:5(5Z,8Z,11Z,14Z,17Z)/22:4(7Z,10Z,13Z,16Z)): Endoplasmic Reticulum Membrane => Mitochondrial Inner Membrane
PE(20:5(5Z,8Z,11Z,14Z,17Z)/22:4(7Z,10Z,13Z,16Z)): Endoplasmic Reticulum Membrane <=> Mitochondrial Inner Membrane
PS(20:5(5Z,8Z,11Z,14Z,17Z)/22:5(4Z,7Z,10Z,13Z,16Z)): Endoplasmic Reticulum Membrane => Mitochondrial Inner Membrane
PE(20:5(5Z,8Z,11Z,14Z,17Z)/22:5(4Z,7Z,10Z,13Z,16Z)): Endoplasmic Reticulum Membrane <=> Mitochondrial Inner Membrane
PS(20:5(5Z,8Z,11Z,14Z,17Z)/22:5(7Z,10Z,13Z,16Z,19Z)): Endoplasmic Reticulum Membrane => Mitochondrial Inner Membrane
PE(20:5(5Z,8Z,11Z,14Z,17Z)/22:5(7Z,10Z,13Z,16Z,19Z)): Endoplasmic Reticulum Membrane <=> Mitochondrial Inner Membrane
PS(20:5(5Z,8Z,11Z,14Z,17Z)/22:6(4Z,7Z,10Z,13Z,16Z,19Z)): Endoplasmic Reticulum Membrane => Mitochondrial Inner Membrane
PE(20:5(5Z,8Z,11Z,14Z,17Z)/22:6(4Z,7Z,10Z,13Z,16Z,19Z)): Endoplasmic Reticulum Membrane <=> Mitochondrial Inner Membrane
PS(20:5(5Z,8Z,11Z,14Z,17Z)/24:0): Endoplasmic Reticulum Membrane => Mitochondrial Inner Membrane
PE(20:5(5Z,8Z,11Z,14Z,17Z)/24:0): Endoplasmic Reticulum Membrane <=> Mitochondrial Inner Membrane
PS(20:5(5Z,8Z,11Z,14Z,17Z)/24:1(15Z)): Endoplasmic Reticulum Membrane => Mitochondrial Inner Membrane
PE(20:5(5Z,8Z,11Z,14Z,17Z)/24:1(15Z)): Endoplasmic Reticulum Membrane <=> Mitochondrial Inner Membrane
PS(22:0/22:0): Endoplasmic Reticulum Membrane => Mitochondrial Inner Membrane
PE(22:0/22:0): Endoplasmic Reticulum Membrane <=> Mitochondrial Inner Membrane
PS(22:0/22:1(13Z)): Endoplasmic Reticulum Membrane => Mitochondrial Inner Membrane
PE(22:0/22:1(13Z)): Endoplasmic Reticulum Membrane <=> Mitochondrial Inner Membrane
PS(22:0/22:2(13Z,16Z)): Endoplasmic Reticulum Membrane => Mitochondrial Inner Membrane
PE(22:0/22:2(13Z,16Z)): Endoplasmic Reticulum Membrane <=> Mitochondrial Inner Membrane
PS(22:0/22:4(7Z,10Z,13Z,16Z)): Endoplasmic Reticulum Membrane => Mitochondrial Inner Membrane
PE(22:0/22:4(7Z,10Z,13Z,16Z)): Endoplasmic Reticulum Membrane <=> Mitochondrial Inner Membrane
PS(22:0/22:5(4Z,7Z,10Z,13Z,16Z)): Endoplasmic Reticulum Membrane => Mitochondrial Inner Membrane
PE(22:0/22:5(4Z,7Z,10Z,13Z,16Z)): Endoplasmic Reticulum Membrane <=> Mitochondrial Inner Membrane